Relations of Homo sapiens METAP1D in Comparative Toxicogenomics Database, through Pathway Commons
Gene-to-gene relations here were derived automatically, often by joining two papers through a shared chemical. They need not mean that one gene acts on the other.

METAP1D is affected by CGP 52608 [PMID 28238834]; N(alpha)-methyl-L-tryptophan [PMID 31054353]; Resveratrol [PMID 23557933]; all-trans-retinoic acid [PMID 33167477]; bisphenol A [PMID 31715268]; copper(II) sulfate [PMID 19549813]; cylindrospermopsin [PMID 24921660]; ethyl methanesulfonate [PMID 23649840]; iron dichloride [PMID 35984750]; methyl methanesulfonate [PMID 23649840]; paracetamol [PMID 25704631, 29067470]; perfluorononanoic acid [PMID 32588087]; sunitinib [PMID 31533062]; urethane [PMID 28818685].
METAP1D is in a complex with RORA.